Lrat (Lecithin retinol acyltransferase, Q9JI60), Mus musculus
============================================================

Lipid metabolism enzyme curated in SwissLipids (SLP:000001899). Curated reactions: 4.

- 1 all-trans-retinol + 1 all-trans-retinol--[retinol-binding protein] + 1 1,2-diheptanoyl-sn-glycero-3-phosphocholine => 1 all-trans-retinyl heptanoate + 1 all-trans-retinol--[retinol-binding protein] + 1 2-heptanoyl-sn-glycero-3-phosphocholine [RHEA:55321]
- 1 all-trans-retinol + 1 all-trans-retinol--[retinol-binding protein] + 1 1,2-dioctanoyl-sn-glycero-3-phosphocholine => 1 all-trans-retinol--[retinol-binding protein] + 1 2-octanoyl-sn-glycero-3-phosphocholine + 1 all-trans-retinyl octanoate [RHEA:56241]
- 1 1,2-dihexadecanoyl-sn-glycero-3-phosphocholine + 1 all-trans-retinol + 1 all-trans-retinol--[retinol-binding protein] => 1 All-trans-retinyl hexadecanoate + 1 all-trans-retinol--[retinol-binding protein] + 1 2-hexadecanoyl-sn-glycero-3-phosphocholine [RHEA:56245]
- 1 all-trans-retinol + 1 all-trans-retinol--[retinol-binding protein] + 1 1,2-didodecanoyl-sn-glycero-3-phosphocholine => 1 all-trans-retinol--[retinol-binding protein] + 1 all-trans-retinyl dodecanoate + 1 2-dodecanoyl-sn-glycero-3-phosphocholine [RHEA:56249]